Curated chemical-gene interactions, Comparative Toxicogenomics Database
Organism: Homo sapiens

Interactions in context:
- ALB protein binds to and affects the transport of the compound (PMID 8831264)
- the compound analog binds to and results in increased activity of HCAR3 protein (PMID 17931863)

Compound: Aminobenzoates (MeSH D062365)
